MNXR118987: reaction in the MetaNetX namespace

Reaction: (S)-tetrahydropapaverine (MNXM147341) = (S)-N-methyltetrahydropapaverine (MNXM59800)
Not balanced or not checked.

The same reaction in each source database:
- MetaCyc RXN-14871: (S)-laudanosine => (S)-tetrahydropapaverine
- ModelSEED rxn47533: Laudanosine = (S)-tetrahydropapaverine
